Organism: Caenorhabditis elegans

Receptors in cell-cell communication lists:
- ptp-3 (Tyrosine-protein phosphatase Lar-like): listed by Armingol 2022; Cell adhesion; ecm-component; Nidogen to LAR-RPTP; literature supported

Ligand: nid-1